Caption: Relative distribution of the TCA cycle in MCF10 cells. Flux through the TCA cycle and the pool size of succinate are higher in tumorigenic cells than in untransformed cells. Observed metabolites are boxed in grey and their relative sizes between tumorigenic states are roughly proportional to the observed pool sizes. Observed fluxes are shown as grey arrows and their widths are roughly proportional to the relative pathway flux. See Table for values. Normal is the MCF10-A cells; transformed is the MCF10-AT cells; metastatic is the MCF10-CA1a cells. α-KG = α-ketoglutarate
Paper: Central carbon metabolism in the progression of mammary carcinoma. Adam D. Richardson, et al. Breast Cancer Res Treat. 2008 Jul;110(2):297-307. PMC2440942, Fig. 4
Pathway figure: Relative distribution of the TCA cycle in MCF10 cells
